Regulated operon: spoIIIE
Species: Bacillus subtilis 168
Database: DBTBS 4.1

Genes
Genes Synonyms Direction Genome position Function COG ID
spoIIIE
+ 1752272..1754641 COG1674D

Operon evidence: Northern blotting (2.5 kb transcript)
Reference: Butler PD & Mandelstam J (1987)

Promoters

Binding factor Regulation Location Absolute position Binding seq.(cis-element) Experimental evidence
SigA Promoter -41:+3 1752152..1752195 CCAACCCTTTTTTAAGGGCAAAATATGCTATAATAGGGGAATCC Foulger D & Errington J (1989): PE RG

Terminator

Terminator sequence Absolute position Position from stop codon Free energy [kcal/mol] Downstream of
GAAATATGATGAGCTCTCTTCTTAATGAAGGGAGTTCCGCTTTCTATAGTTGTCA
          >>>>>>>>>>>     <<<<<<<<<<<
1754627..1754653
-14..12
-18.3
spoIIIE
